Predicted human protein complexes, hu.MAP 2.0, confidence level 5 of 5 (1 is the highest)

Complex 01523: CRISP2, SLAIN2, TACC3, ARX
Complex 01524: SPATA19, CCDC126, MFF
Complex 01527: FDFT1, RTL10
Complex 01533: RSC1A1, ZNF521, ZNF423, SARM1, ZG16B
Complex 01534: OTUD4, HTRA4, RETN, GLI4, VTN
Complex 01541: AMMECR1L, EIF6, FNTA
Complex 01542: NPEPPS, PCBD2, CKM, CKB
Complex 01546: GRAMD1A, PLXNB2, CD320, TMX1, SNN
Complex 01547: ZNF410, DAB2IP, ASNSD1, CLIP1, CADPS, RFPL1, RFPL2, RFPL3, IDO2
Complex 01549: TRIM68, PRELP, NTF4
Complex 01555: TCEAL4, USP11, LIN7A, PALS2, LIN7B, MPP2, LPP, CDA
Complex 01556: TMEM147, PACC1
Complex 01558: CCDC25, NDRG2, EPN1, TYMS
Complex 01559: YEATS4, ZNHIT1, ACTR6, SRCAP, RUSC2, WEE1
Complex 01560: SSMEM1, SMAD5
Complex 01561: CCDC148, SCGB2A1, LYZ, LTF, IGHA1
Complex 01562: GOLIM4, B3GAT3, WDR13, RELCH
Complex 01566: B3GALNT2, CHST8, MRS2
Complex 01568: GSK3B, FRAT1
Complex 01570: POLR1D, POLR1B, POLR1F, POLR1H, POLR1A, RRN3
Complex 01571: NAP1L1, NAP1L4, H1-2, NCL
Complex 01572: UBE2E1, UBE2D3, UBE2E2, UBE2D4, WARS1, RNF25
Complex 01573: NDUFA12, UQCRFS1, NDUFA13, NDUFAF3, NDUFB10, NDUFB11, NDUFA10, NDUFAF4, MT-ND5, GOLT1B, NDUFA7, NDUFB4, NDUFA6, MT-ND4, NDUFB5, NDUFV2, MT-ND1, NDUFA2, NDUFS2, NDUFS6, NDUFS4, STOML2, NDUFS7, NDUFV3, NDUFB1, NDUFA1, NDUFA5, NDUFS1, NDUFS8, NDUFA3, NDUFA9, NDUFA8, NDUFS5, NDUFB8, NDUFB9, NDUFB7, NDUFV1, NDUFS3, NDUFB6, NDUFB3
Complex 01577: KIF21B, PTP4A1, PTP4A3, PTP4A2, CNNM2, CNNM4
Complex 01581: METTL15, SCARF2, KLHL22, SDHAF1, SRGAP1, ATG4C, GLUD2, RBFA
Complex 01588: ZBTB18, ZNF131, ATXN1, ZBTB3, CIC
Complex 01590: UAP1L1, PLPBP
Complex 01596: DIABLO, DUSP22, ZNF669, BIRC7, BIRC2, LRRN2, GNA14, XIAP
Complex 01597: RASAL2, SHC2, SHC1, RFFL
Complex 01598: STK38L, LATS2, MOB1B, LATS1, MOB1A, MOB2, PRPH
Complex 01603: ADAMTSL1, B3GLCT, PAPLN, CFP
Complex 01606: WDR24, SESN2, SEC13, MIOS
Complex 01607: CHMP4C, CHMP1B, CARS1
Complex 01611: RPH3AL, RAB27B, SYTL2, SYTL5, SYTL3, SYTL1
Complex 01612: CCDC102B, ZNF622, TARS3, GULP1, SH2B1, FGD6, XBP1
Complex 01614: ALKBH6, ARB2A
Complex 01615: NEU4, ZPR1
Complex 01617: RBM12, FUBP1, AACS
Complex 01618: LAMB1, LAMA5, LAMB4, LAMB2, LAMC1, EEA1, AGA
Complex 01621: CHORDC1, SEPHS2, KDM4B, PCYT2, KDM4A, CCL22, UROS